A lipid-related gene of Rattus norvegicus (LIPID MAPS Proteome Database).

EC Number: 2.7.1.32
Summary: choline/ethanolamine kinase enzyme [RGD, Feb 2006]
Catalytic Activity: ATP + choline = ADP + phosphocholine.
Catalytic Activity: ATP + ethanolamine = ADP + O- phosphoethanolamine.
Function: Has a key role in phospholipid biosynthesis. Catalyzes the first step in phosphatidylethanolamine biosynthesis. Phosphorylates ethanolamine, and can also act on choline (in vitro). Has higher activity with ethanolamine. May not significantly contribute to in vivo phosphatidylcholine biosynthesis (By similarity)
Pathway: Phospholipid metabolism; phosphatidylethanolamine biosynthesis; phosphatidylethanolamine from ethanolamine: step 1/3.
Similarity: Belongs to the choline/ethanolamine kinase family
Subunit: Homodimer, and heterodimer with CHKA
KEGG pathways: Glycerophospholipid metabolism; Metabolic pathways; Phosphatidylcholine (PC) biosynthesis, choline => PC; Phosphatidylethanolamine (PE) biosynthesis, ethanolamine => PE
Reactome pathways: Glycerophospholipid biosynthesis; Metabolism; Metabolism of lipids and lipoproteins; Phospholipid metabolism; Synthesis of PC; Synthesis of PE
GO function: ATP binding (IEA); choline kinase activity (ISS); ethanolamine kinase activity (IEA)
GO process: CDP-choline pathway (IDA); muscle organ development (IEA); phosphatidylethanolamine biosynthetic process (ISS)
Domains: Protein kinase-like domain

The entry described above is Chkb, choline kinase beta (Rattus norvegicus).